nsdhl, NAD(P) dependent steroid dehydrogenase-like (Danio rerio)
============================================================

Lipid-related gene in the LIPID MAPS Proteome Database (LMP011947). Gene ID 550369. UniProt Q566U2.

Synonyms: zgc:112474
Similarity: Belongs to the 3-beta-HSD family.
GO function: 3-beta-hydroxy-delta5-steroid dehydrogenase activity (IEA)
GO process: response to yeast (IDA); steroid biosynthetic process (IEA)
Domains: 3-beta hydroxysteroid dehydrogenase/isomerase; NAD(P)-binding domain